MNXR149767: aldehyde:ferredoxin oxidoreductase

Reaction: 2 a reduced ferredoxin [iron-sulfur] cluster (MNXM169) + Carboxylate (MNXM739615) = 2 an oxidized ferredoxin [iron-sulfur] cluster (MNXM178) + an aldehyde (MNXM277) + H2O (WATER)
Not balanced or not checked.
Compounds:
- a reduced ferredoxin [iron-sulfur] cluster (MNXM169; metacycM:Reduced-ferredoxins), Fe2S2*8, charge 1, SMILES [*][*][Fe+2]1([*][*])[S-2][Fe+3]([*][*])([*][*])[S-2]1
- Carboxylate (MNXM739615; keggC:C00060), CO2*, charge -1, SMILES [*]C(=O)[O-]
- an oxidized ferredoxin [iron-sulfur] cluster (MNXM178; metacycM:Oxidized-ferredoxins), Fe2S2*8, charge 2, SMILES [*][*][Fe+3]1([*][*])[S-2][Fe+3]([*][*])([*][*])[S-2]1
- an aldehyde (MNXM277; chebi:17478), CHO*, charge 0, SMILES [*]C=O
- H2O (WATER; mnx:WATER), H2O, charge 0, SMILES [H]O[H]
EC numbers: 1.2.7.5 (aldehyde ferredoxin oxidoreductase)

The same reaction in each source database:
- KEGG R07158 (aldehyde:ferredoxin oxidoreductase): Aldehyde + H2O + 2 Oxidized ferredoxin <=> Carboxylate + 2 Reduced ferredoxin + 2 H+
